Pathway: pyruvate fermentation to lactate
Organism: Xenopus laevis (African clawed frog)

Class: Fermentation

Sub-pathway: (S)-lactate from pyruvate
Step 1 of 1: L-lactate dehydrogenase A chain, gene ldha, UniProt P42120, EC 1.1.1.27
  (S)-lactate + NAD(+) <=> pyruvate + NADH + H(+) [RHEA:23444]
  Location: Cytoplasm
  Evidence for the pathway: by similarity
Step 1 of 1: L-lactate dehydrogenase B chain, gene ldhb, UniProt P42119, EC 1.1.1.27
  (S)-lactate + NAD(+) <=> pyruvate + NADH + H(+) [RHEA:23444]
  Location: Cytoplasm
  Function: Interconverts simultaneously and stereospecifically pyruvate and lactate with concomitant interconversion of NADH and NAD(+).
  Evidence for the pathway: by similarity
Step 1 of 1: L-lactate dehydrogenase C chain, gene ldhc, UniProt P42121, EC 1.1.1.27
  (S)-lactate + NAD(+) <=> pyruvate + NADH + H(+) [RHEA:23444]
  Location: Cytoplasm
